Text mining of the figure suggests these Homo sapiens genes: NLRP3, ATG12, SIRT6, MTOR, PRKN, BECN1P2, BECN1, TFEB, CFTR, COPD, HMGB1

Caption: Autophagy dysregulation in lung disease progression. Representation of the main molecular mechanism underlying the role of autophagy pathway dysregulation, which is associated with Cystic Fibrosis (CF), Malignant Mesothelioma (MM), and Chronic Obstructive Pulmonary Disease COPD. On the left (green rectangle), the impairment of different autophagy pathways contributes to the exacerbation of pulmonary inflammation in CF (top) and COPD (bottom). Deficit in these degradation pathways lead to the accumulation of degradation products, which ultimately leads pathogenesis progression. On the right (violet rectangle), the enhancement of different autophagy pathways linked to COPD (bottom) and MM (top) are also illustrated inside the zoom circles. Although COPD progression has been associated with impaired autophagy, enhanced autophagy pathways have also been associated with the worsening of the disease. Increased autophagy in MM has been associated with neoplastic transformation and chemoresistance. The main cause of each disease is also reported: mutation in CFTR for CF, asbestos fibers for MM, and cigarette smoke for COPD. All the altered autophagy mechanisms underlying the above-mentioned lung diseases are extensively described in the main text. Created with BioRender.com.
Paper: The Multifaceted Roles of Autophagy in Infectious, Obstructive, and Malignant Airway Diseases. Marianna Carinci, et al. Biomedicines. 2022 Aug;10(8):1944. PMC9405571, F3
Pathway figure: Multifaceted Roles of Autophagy in Infectious, Obstructive, and Malignant Airway Diseases
